SLC9A7 (Homo sapiens): relations recorded in Comparative Toxicogenomics Database
Pathway Commons computed the links between genes from records about chemicals. Many just mean that two genes share a chemical or a treatment in the cited papers.

SLC9A7 catalyses a step that follows the step catalysed by ADRB2 [PMID 8102213, 11279194, 17292646]; AGT [PMID 11279194, 12869368]; GH1 [PMID 11279194, 17311540, 17324600]; LAT2 [PMID 11279194, 32587277]; NGB [PMID 11279194, 19154338]; SOD2 [PMID 11279194, 19917352]; TRPV4 [PMID 11279194, 19666518].
SLC9A7 is affected by 2-palmitoylglycerol [PMID 37199045]; Arsenic [PMID 25304211]; Benzamil [PMID 11279194]; Lactic Acid [PMID 30851411]; aflatoxin B1 [PMID 27153756]; all-trans-retinoic acid [PMID 33167477]; aristolochic acid A [PMID 33212167]; benzo[a]pyrene [PMID 27901495]; caffeine [PMID 35688186]; cyclosporin A [PMID 25562108]; fonofos [PMID 22847954]; lead(0) [PMID 28903495]; paracetamol [PMID 22230336, 29067470, 33387578]; parathion [PMID 22847954]; potassium chromate [PMID 22714537]; quinine [PMID 11279194]; sodium arsenite [PMID 28589171]; terbufos [PMID 22847954].